MNXR172366: reaction in the MetaNetX namespace

Reaction: o-Malonyl-ADP-ribose + nicotinamide + tripeptide = Malonyl-protein + NAD(+)
Not balanced or not checked.
EC numbers: 3.5.1

The same reaction in each source database:
- SABIO-RK 14508: NAD+ + Malonyl-protein = Nicotinamide + Protein + o-Malonyl-ADP-ribose
